cis-Aconitate (cpd00331) in ModelSEED biochemistry

formula C6H3O6, charge -3, mass 171.0; SMILES O=C([O-])/C=C(/CC(=O)[O-])C(=O)[O-]; InChIKey GTZCVFVGUGFEME-IWQZZHSRSA-K

Synonyms: (1Z)-prop-1-ene-1,2,3-tricarboxylate; (Z)-prop-1-ene-1,2,3-tricarboxylate; cis-aconitic acid; cis-Aconitic acid

KEGG C00417; MetaCyc CIS-ACONITATE; ChEBI 16383; BiGG acon_C

Formed in:
- Citrate <=> H2O + cis-Aconitate (rxn00974, EC 4.2.1.3, 4.2.1.4)
- Isocitrate <=> H2O + cis-Aconitate (rxn01388, EC 4.2.1.3)
- trans-Aconitate <=> cis-Aconitate (rxn01606, EC 5.3.3.7)
- Q + tricarballylate <=> cis-Aconitate + QH2 (rxn12302)
- Ubiquinone-8 + tricarballylate => cis-Aconitate + Ubiquinol-8 (rxn12500)
- cis-Aconitate [inside] <=> cis-Aconitate [outside] (rxn12788)
- D-threo-Isocitric acid <=> H2O + cis-Aconitate (rxn15280, EC 4.2.1.3)
- D-erythro-Isocitric acid <=> H2O + cis-Aconitate (rxn15281, EC 4.2.1.3)
Consumed in:
- H+ + cis-Aconitate => CO2 + Itaconate (rxn01605, EC 4.1.1.6)
- 1.515 Oxaloacetate + 0.676 Glyoxalate + 0.746 L-Malate + 1.562 Citrate + 0.555 Oxalate + 1.724 cis-Aconitate <=> Organic_acids (rxn31600)
- cis-Aconitate + FADH2 => FAD + tricarballylate (rxn57859)